MNXR104851: L-threonine efflux transport via proton antiport (periplasm)

Reaction: PMF (MNXM01) [side 1] + L-threonine (MNXM142) [side 2] = PMF (MNXM01) [side 2] + L-threonine (MNXM142) [side 1]
Mass and charge balanced. Transport between compartments.

The same reaction in each source database:
- BiGG THRt2pp (L-threonine efflux transport via proton antiport (periplasm)): H+ [cytosol] + L-Threonine [periplasm] = L-Threonine [cytosol] + H+ [periplasm]
- MetaCyc TRANS-RXN0-0244 (L-threonine:proton antiport): H+ [outside] + L-threonine [inside] <=> H+ [inside] + L-threonine [outside]
- Rhea 28995: L-threonine(in) + H(+)(out) = L-threonine(out) + H(+)(in)
- SABIO-RK 13940#2 (13940): H+ [outside] + Threonine [inside] <=> H+ [inside] + Threonine [outside]
- ModelSEED rxn09304 (TRANS-RXN-244.cp; L-threonine efflux transport via proton antiport; L-threonine transp or t out via proton antip or t; L-threonine transport out via proton antiport; L-threonine:proton antiport): H+ [outside] + L-Threonine [inside] = H+ [inside] + L-Threonine [outside]
- ModelSEED rxn13747 (L-threonine transp or t out via proton antip or t; L-threonine efflux transport via proton antiport; L-threonine transport out via proton antiport; L-threonine:proton antiport; THRt3; TRANS-RXN-244.cp): H+ [outside] + L-Threonine [inside] = H+ [inside] + L-Threonine [outside]
